# Ras-GEF domain-containing family member 1
KEGG ortholog K28870
Symbol: RASGEF1

Genes in model organisms
- Homo sapiens (human): RASGEF1B, RASGEF1A, RASGEF1C
- Drosophila melanogaster (fruit fly): CG34393, CG7369
